cyhalothrin
Anopheles gambiae, Comparative Toxicogenomics Database, MeSH C037304

Effects on cell and tissue processes:
- [Pesticides results in decreased response to pyrethroid] which results in decreased susceptibility to cyhalothrin (PMID 28168834)
